Putative metabolic pathway of acetylated proteins involved in wheat germination processes
Proteome and lysine acetylome analysis reveals insights into the molecular mechanism of seed germination in wheat. Weiwei Guo, et al. Sci Rep. 2020;10:13454. PMC7418024, F9

Putative metabolic pathway of acetylated proteins involved in wheat germination processes. Blue indicates antioxidant enzymes; black indicates proteins related to carbohydrate metabolism, and green indicates stress-related proteins.
